Malonyl-CoA biosynthesis in Polynucleobacter asymbioticus (strain DSM 18221 / CIP 109841 / QLW-P1DMWA-1) (Polynucleobacter necessarius subsp. asymbioticus)

Class: Lipid metabolism

Sub-pathway: malonyl-CoA from acetyl-CoA
Step 1 of 1: Acetyl-coenzyme A carboxylase carboxyl transferase subunit alpha, gene accA (Pnuc_0860), UniProt A4SX64, EC 2.1.3.15
  N(6)-carboxybiotinyl-L-lysyl-[protein] + acetyl-CoA = N(6)-biotinyl-L-lysyl-[protein] + malonyl-CoA [RHEA:54728]
  Location: Cytoplasm
  Evidence for the pathway: by sequence model
